Target: FAAP24
Organism: Homo sapiens
Identifier: Q9BTP7
Protein name: Fanconi anemia core complex-associated protein 24

Regulation collected from pathway and interaction resources:
1. Signalling regulators without a cited paper, each activates FAAP24: CDK4, FANCA, FANCB, FANCD2, FANCE, FANCI, FANCL, WEE1 [Wang]
2. Binding partners, no direction known: FANCA+FANCB+FANCC+FANCE+FANCF+FANCG+FANCL+FANCM [SPIKE; PMID 21331524]

Intercellular roles and location: intracellular